MNXR165091: reaction in the MetaNetX namespace

Reaction: dodecanoyl-pantetheine-4-phosphoryl-serine residue (MNXM726233) + alpha-Kdo-(2->4)-alpha-Kdo-(2->6)-(lauroyl)-lipid IVA (P. putida) (MNXM819507) = a soluble [acyl-carrier protein] (MNXM740695) + alpha-Kdo-(2->4)-alpha-Kdo-(2->6)-lipid A form C (P. putida) (MNXM819508)
Mass and charge balanced.
Compounds:
- dodecanoyl-pantetheine-4-phosphoryl-serine residue (MNXM726233; chebi:65264), C26H47N3O9PS*2, charge -1, SMILES [*]N[C@@H](COP(=O)([O-])OCC(C)(C)[C@@H](O)C(=O)NCCC(=O)NCCSC(=O)CCCCCCCCCCC)C([*])=O
- alpha-Kdo-(2->4)-alpha-Kdo-(2->6)-(lauroyl)-lipid IVA (P. putida) (MNXM819507; metacycM:CPD-22410), C84H146N2O38P2, charge -6, SMILES CCCCCCCCCCCC(=O)O[C@H](CCCCCCCCC)CC(=O)N[C@H]1[C@H](OC[C@H]2O[C@H](OP(=O)([O-])[O-])[C@H](NC(=O)C[C@H](O)CCCCCCCCC)[C@@H](OC(=O)C[C@H](O)CCCCCCC)[C@@H]2O)O[C@H](CO[C@]2(C(=O)[O-])C[C@@H](O[C@]3(C(=O)[O-])C[C@@H](O)[C@@H](O)[C@@H]([C@H](O)CO)O3)[C@@H](O)[C@@H]([C@H](O)CO)O2)[C@@H](OP(=O)([O-])[O-])[C@@H]1OC(=O)C[C@H](O)CCCCCCC
- a soluble [acyl-carrier protein] (MNXM740695; metacycM:ACP), C14H25N3O8PS*2, charge -1, SMILES [*]N[C@@H](COP(=O)([O-])OCC(C)(C)[C@@H](O)C(=O)NCCC(=O)NCCS)C([*])=O
- alpha-Kdo-(2->4)-alpha-Kdo-(2->6)-lipid A form C (P. putida) (MNXM819508; metacycM:CPD-22411), C96H168N2O39P2, charge -6, SMILES CCCCCCCCCCCC(=O)O[C@H](CCCCCCCCC)CC(=O)N[C@H]1[C@H](OC[C@H]2O[C@H](OP(=O)([O-])[O-])[C@H](NC(=O)C[C@@H](CCCCCCCCC)OC(=O)CCCCCCCCCCC)[C@@H](OC(=O)C[C@H](O)CCCCCCC)[C@@H]2O)O[C@H](CO[C@]2(C(=O)[O-])C[C@@H](O[C@]3(C(=O)[O-])C[C@@H](O)[C@@H](O)[C@@H]([C@H](O)CO)O3)[C@@H](O)[C@@H]([C@H](O)CO)O2)[C@@H](OP(=O)([O-])[O-])[C@@H]1OC(=O)C[C@H](O)CCCCCCC
EC numbers: 2.3.1

The same reaction in each source database:
- MetaCyc RXN-20793: a dodecanoyl-[acp] + alpha-Kdo-(2->4)-alpha-Kdo-(2->6)-(lauroyl)-lipid IVA (P. putida) => alpha-Kdo-(2->4)-alpha-Kdo-(2->6)-lipid A form C (P. putida) + a soluble [acyl-carrier protein]
